# PdhR regulon

Organism: Salmonella typhimurium LT2
Source: RegPrecise 3
Regulator type: Transcription factor
Regulation mode: repressor
Size: 12 genes in 5 operons
Method: comparative genomics reconstruction; positions are relative to the first gene's start codon

Regulated operons:
Operon hemL
  Site: TTAATTGGTAATACAAATCTA at -159 (score 4.8)
  hemL (STM0202): Glutamate-1-semialdehyde aminotransferase (EC 5.4.3.8)
Operon yfiD
  Site: AACAATGGTTTTACCAATTGG at -71 (score 5.7)
  yfiD (STM2646): stress-induced alternate pyruvate formate-lyase subunit
Operon ndh
  Site: AATTTTGGTATGACCAATGCA at -138 (score 6.4)
  ndh (STM1211): NADH dehydrogenase
Operon cyoA-cyoB-cyoC-cyoD-cyoE
  Site: TACATTGGTTATACCAATTAT at -230 (score 5.6)
  cyoA (STM0443): cytochrome o ubiquinol oxidase subunit II
  cyoB (STM0442): cytochrome o ubiquinol oxidase subunit I
  cyoC (STM0441): cytochrome o ubiquinol oxidase subunit III
  cyoD (STM0440): cytochrome o ubiquinol oxidase subunit IV
  cyoE (STM0439): protoheme IX farnesyltransferase
Operon pdhR-aceE-aceF-lpdA
  Site: GAAATTGGTAAGACCAATTGA at -51 (score 6.7)
  pdhR (STM0151): Transcriptional repressor for pyruvate dehydrogenase complex, GntR family
  aceE (STM0152): Pyruvate dehydrogenase E1 component (EC 1.2.4.1)
  aceF (STM0153): Dihydrolipoamide acetyltransferase component of pyruvate dehydrogenase complex (EC 2.3.1.12)
  lpdA (STM0154): Dihydrolipoamide dehydrogenase of pyruvate dehydrogenase complex (EC 1.8.1.4) @ Dihydrolipoamide dehydrogenase (EC 1.8.1.4)

Biological process: Pyruvate metabolism
Effector: Pyruvate
Regulator family: GntR/Others
Regulator locus tag: STM0151
Regulog: PdhR - Enterobacteriales
